Pathway figure: Pim-1 kinase as cancer drug target: An update.
Paper: Pim-1 kinase as cancer drug target: An update. YERNAR TURSYNBAY, et al. Biomed Rep. 2016 Feb;4(2):140-146. PMC4734217, F1
Text mining of the figure suggests these Homo sapiens genes: SOCS1, SOCS3, EIF4E, STAT3, TSC2, BAD, MYC, NFATC1, PIM1, RELA, CBX3, BCL2, CDC25C, CDC25A

Caption: Proviral integration site for Moloney murine leukemia virus-1 (Pim-1) is regulated through the Janus kinase (JAK)/signal transducers and activators of transcription (STAT) pathway and regulates multiple signaling pathways, such as cell survival, cell cycle and cell growth.
